GSGMD activation by TRAF1/TRAF2 ubiquitin complex (Human)
GO-CAM causal activity model. Organism: Homo sapiens.
Gene products: CASP1, GSDMD, TRAF1, TRAF2

Activities in causal order:
1. cysteine-type endopeptidase activity, enabled by CASP1 [direct assay: PMID 32109412]
   input: GSDMD [PMID 32109412]
   occurs in: cytosol [PMID 20197547]
   part of: protein maturation (part of positive regulation of inflammatory response) [PMID 32109412]
   provides input for step 2 (TRAF1 protein-macromolecule adaptor activity) [direct assay: PMID 32109412]
2. protein-macromolecule adaptor activity, enabled by TRAF1 [direct assay: PMID 20385093]
   input: TRAF2 [PMID 20385093]; GSDMD [PMID 40097387]
   occurs in: cytosol [PMID 38995016]
   part of: positive regulation of pyroptotic inflammatory response [PMID 40097387]
   provides input for step 3 (TRAF2 ubiquitin protein ligase activity) [direct assay: PMID 20385093]
3. ubiquitin protein ligase activity, enabled by TRAF2 [direct assay: PMID 28489822]
   input: GSDMD [PMID 40097387]
   occurs in: cytosol [PMID 40097387]
   part of: positive regulation of pyroptotic inflammatory response [PMID 40097387]
   directly positively regulates (+) step 4 (GSDMD wide pore channel activity) [direct assay: PMID 28489822]
4. wide pore channel activity, enabled by GSDMD [direct assay: PMID 33883744]
   occurs in: plasma membrane [PMID 33883744]
   part of: positive regulation of inflammatory response (part of pyroptotic cell death) [PMID 33883744]